arabinofuranan 3-O-arabinosyltransferase
KEGG ortholog K16648
Symbol: aftD
EC: 2.4.2.-

[Pathways]
  Lipoarabinomannan (LAM) biosynthesis (map00571)
  Arabinogalactan biosynthesis - Mycobacterium (map00572)

[Functional classification]
  KEGG Orthology (KO) > Brite Hierarchies > Protein families: metabolism > Glycosyltransferases
  Glycosyltransferases > Polysaccharide > Bacterial polysaccharide (excluding LPS)

[Genes in model organisms]
  Mycobacterium tuberculosis H37Rv: aftD

[References]
  Skovierova H et al. AftD, a novel essential arabinofuranosyltransferase from mycobacteria. Glycobiology 19:1235-47 (2009) PMID:19654261
